L-2-hydroxycarboxylate dehydrogenase (NAD+)
KEGG ortholog K05884
Symbol: comC
EC: 1.1.1.337

Reactions catalysed
  (2R)-3-Sulfolactate + NAD+ <=> 3-Sulfopyruvate + NADH + H+ (R07136)

Pathways
  Methane metabolism (map00680)
  Metabolic pathways (map01100)
  Microbial metabolism in diverse environments (map01120)
  Biosynthesis of cofactors (map01240)

Modules
  Coenzyme M biosynthesis (M00358)

Functional classification
  Enzymes > 1. Oxidoreductases > 1.1  Acting on the CH-OH group of donors > 1.1.1  With NAD+ or NADP+ as acceptor > 1.1.1.337  L-2-hydroxycarboxylate dehydrogenase (NAD+)

Cross-references
  COG: COG2055

References
  Graupner M et al. Identification of an archaeal 2-hydroxy acid dehydrogenase catalyzing reactions involved in coenzyme biosynthesis in methanoarchaea. J Bacteriol 182:3688-92 (2000) doi:10.1128/JB.182.13.3688-3692.2000
